An enzyme

Reaction
- ATP + L-tyrosine + L-arginine = AMP + diphosphate + L-tyrosyl-L-arginine

Reactions in KEGG
- ATP + L-Tyrosine + L-Arginine <=> AMP + Diphosphate + Kyotorphin (R00735)

Substrates
- ATP; L-tyrosine; L-arginine

Products
- AMP; diphosphate; L-tyrosyl-L-arginine

The enzyme described above: tyrosine---arginine ligase
EC 6.3.2.24
Class: Ligases > Forming carbon-nitrogen bonds > Acid-D-amino-acid ligases (peptide synthases)
Systematic name: L-tyrosine:L-arginine ligase (AMP-forming)
Also called: tyrosyl-arginine synthase; kyotorphin synthase; kyotorphin-synthesizing enzyme; kyotorphin synthetase

History
- EC 6.3.2.24 created 1992

References
- Ueda H et al. Kyotorphin (tyrosine-arginine) synthetase in rat brain synaptosomes. J Biol Chem 262:8165-73 (1987) PMID:3597366
